MIBiG BGC0000562: variacin

Organism: Kocuria varians (NCBI taxon 1272)
Biosynthetic class: ribosomal, RiPP (RiPP type Lanthipeptide)
Locus: X93303.1
Annotation: completeness unknown, quality questionable.

Compounds
- variacin

Genes, in cluster order
- CAA63706.1 (47 aa, + strand): bacteriocin. predicted role: biosynthetic, additional; domains lacticin_l, L_biotic_A, leader_d

References: PMID 8633879